Oxidative phosphorylation in Saguinus labiatus (Red-chested mustached tamarin)

Class: Energy metabolism

Member: Cytochrome c oxidase subunit 5A, mitochondrial, gene COX5A, UniProt B0VYY0
  Location: Mitochondrion inner membrane; Peripheral membrane protein; Matrix side
  Function: Component of the cytochrome c oxidase, the last enzyme in the mitochondrial electron transport chain which drives oxidative phosphorylation. The respiratory chain contains 3 multisubunit complexes succinate dehydrogenase (complex II, CII), ubiquinol-cytochrome c oxidoreductase (cytochrome b-c1 complex, complex III, CIII) and cytochrome c oxidase (complex IV, CIV), that cooperate to transfer electrons derived from NADH and succinate to molecular oxygen, creating an electrochemical gradient over the inner membrane that drives transmembrane transport and the ATP synthase. Cytochrome c oxidase is the component of the respiratory chain that catalyzes the reduction of oxygen to water. Electrons originating from reduced cytochrome c in the intermembrane space (IMS) are transferred via the dinuclear copper A center (CU(A)) of subunit 2 and heme A of subunit 1 to the active site in subunit 1, a binuclear center (BNC) formed by heme A3 and copper B (CU(B)). The BNC reduces molecular oxygen to 2 water molecules using 4 electrons from cytochrome c in the IMS and 4 protons from the mitochondrial matrix.
  Evidence for the pathway: by similarity
